RAS oncogenes: weaving a tumorigenic web
RAS oncogenes: weaving a tumorigenic web. Yuliya Pylayeva-Gupta, et al. Nat Rev Cancer. ;11(11):761-774. PMC3632399, Figure 3

Oncogenic RAS may have both pro-apoptotic and anti-apoptotic functions depending on the status of RAS effector pathways and the apoptotic machinery. In many cases oncogenic RAS signalling through the RAF pathway engages an apoptotic response that is mediated by p53. Also, signalling through the RAS effectors RASSF1, NORE1, mammalian STE20-like protein kinase 1 (MST1) and JUN N-terminal kinase (JNK) can lead to apoptotic death via the activation of caspase 3 and the pro-apoptotic proteins BCL-2-associated X protein (BAX) and BCL-2-homologous antagonist/killer 1 (BAK1). Acquisition of a tumorigenic phenotype is marked by the suppression of such mediators of RAS-induced apoptosis. In this context, the anti-apoptotic activity of RAS takes a stronghold. The anti-apoptotic function of oncogenic RAS is mediated by several effector pathways, including the RAS–PI3K effector pathway, which regulates the levels of pro-apoptotic protein BAK1 and inhibitors of apoptosis (IAPs), and the RAS–RAF pathway, which downregulates the pro-apoptotic transcriptional repressor prostate apoptosis response 4 (PAR4) while upregulating the anti-apoptotic proteins BCL-2 and apoptosis repressor with caspase recruitment domain (ARC). Both pathways have been implicated in phosphorylating and inactivating the pro-apoptotic protein BCL-2-associated agonist of cell death (BAD). The mechanism through which RAS induces the epigenetic silencing of the pro-apoptotic CD95 gene remains to be uncovered. The asterisk represents the mutational activation of RAS protein. P, phosphorylation.
